O-Antigen nucleotide sugar biosynthesis in Corynebacterium striatum
Subsystem of iCstr1116FB23 (BioModels MODEL2304270004), a genome-scale metabolic model of Corynebacterium striatum. It holds 5 reactions and 6 genes.

1. UTP-glucose-1-phosphate uridylyltransferase (irreversible) (GALUi), EC 2.7.7.64, 2.7.7.9
   D-Glucose 1-phosphate + H+ + UTP -> Diphosphate + UDPglucose  (default)
   Genes: I6I73_03550
   Rhea 19889, 19890; KEGG R00289; MetaNetX MNXR143121

2. UDPglucose 4-epimerase (UDPG4E), EC 5.1.3.2
   UDPglucose <-> UDPgalactose  (default)
   Genes: I6I73_00245
   Rhea 22168, 22169; KEGG R00291; MetaNetX MNXR105057, MNXR143428

3. Mannose 1 phosphate guanylyltransferase (MAN1PT), EC 2.7.7.13
   GTP + H+ + D-Mannose 1-phosphate -> GDP-D-mannose + Diphosphate  (default)
   Genes: I6I73_04300
   Rhea 15229, 15230; KEGG R00885; MetaNetX MNXR101375

4. Phosphomannomutase (PMANM), EC 5.4.2.8
   D-Mannose 1-phosphate <-> D-Mannose 6-phosphate  (default)
   Genes: I6I73_11215 or I6I73_04280
   Rhea 11140, 11141; KEGG R01818; MetaNetX MNXR101729

5. Mannose-6-phosphate isomerase (MAN6PI), EC 5.3.1.8
   D-Mannose 6-phosphate <-> D-Fructose 6-phosphate  (default)
   Genes: I6I73_04240
   KEGG R01819; MetaNetX MNXR101382